# proline dehydrogenase (Bifunctional protein putA, putA, UniProt P09546)

Organism: Escherichia coli K-12
EC: 1.5.5.2; 1.2.1.88
Copies in the complex: 2

## Reactions catalysed
L-Proline + Ubiquinone-1 => Hydrogen Ion + Ubiquinol-1 + 1-Pyrroline-5-carboxylic acid
L-Glutamic γ-semialdehyde + NAD + Water => 2 Hydrogen Ion + NADH + L-Glutamic acid

## Function
Involved in oxidoreductase activity. Oxidizes proline to glutamate for use as a carbon and nitrogen source and also function as a transcriptional repressor of the put operon.